KCNH1: pathway-derived functional interactions
Reactome functional interaction network. Organism: Homo sapiens.

KCNH1 is functionally linked, without direction, to [same complex] KCNAB1, KCNAB2, KCNAB3.